Causal activity model. Organism: Mus musculus.

1. triglyceride catabolic process
   occurs in: brain [PMID 25267624]
   part of: lipid droplet organization (occurs in CNS neuron (sensu Vertebrata) (part of brain)) [PMID 25267624]
   is causally upstream of locomotory behavior [mutant phenotype: PMID 25267624]; visual learning [mutant phenotype: PMID 25267624]
2. triacylglycerol lipase activity, enabled by Ddhd2 [direct assay, mutant phenotype: PMID 25267624]
   occurs in: membrane (part of brain) [PMID 25267624]
   part of: triglyceride catabolic process [PMID 25267624]

Gene products: Ddhd2

Model: PMID:25267624-Ddhd2-brain